Metabolomics reveals aging-associated attenuation of noninvasive radiation biomarkers in mice: potential role of polyamine catabolism and incoherent DNA damage-repair
Metabolomics reveals aging-associated attenuation of noninvasive radiation biomarkers in mice: potential role of polyamine catabolism and incoherent DNA damage-repair. Soumen K. Manna, et al. J Proteome Res. ;12(5):2269-2281. PMC3678303, F7

Quantitatively elevated and depleted metabolites are shown in red and blue, respectively, while grey metabolites indicate no change or not measured in this study. Possible chemical modification of DNA contributing to production of these metabolites is shown with red bases indicating base modification (such as C→U) and red boxes indicating nucleotide excision sites following single-strand breaks. The enzymes involved in these metabolic pathways such as cytidine deaminase (EC 3.5.4.5), thymidine kinase (EC 2.7.1.21), thymidylate synthase (EC 2.1.1.45), 5',3'-nucleotidase (mitochondrial) (EC 3.1.3.5), purine-nucleoside phosphorylase (EC 2.4.2.1), guanine deaminase (EC 3.5.4.4), adenine deaminase (EC 3.5.4.3), xanthine dehydrogenase (EC 1.17.3.2), xanthine oxidase (EC 1.17.1.4), ornithine decarboxylase (EC 4.1.17), spermidine synthase (EC 2.5.1.16) and spermidine/spermine N1-acetyltransferase (EC 2.3.1.57) are indicated next to corresponding steps (shown by solid grey arrow). Lines with arrows in both directions for purine-nucleoside phosphorylase indicate its ability to catalyze ribosyltransferase activity in both directions. Dotted grey arrow indicates that the corresponding enzymatic activity has not been reported in mice. (C) Putative mechanism showing the role of polyamine catabolism in radiation-induced damage-repair through cell cycle arrest and the effect of aging in the process. Dark red asterisk indicate DNA damage lesion caused by radiation exposure that would cause mutation if replicated without repair during proliferation. Faint red asterisk encircled by black circles indicate recruitment of DNA-damage repair machinery during cell cycle arrest leading to successful DNA damage repair. Attenuation of polyamine catabolism in older mice may lead to inefficient arrest of cell cycle and, thus, impairment of DNA damage repair and propagation of mutation in proliferating somatic cells.
